Pentose phosphate pathway in Xanthomonas oryzae pv. oryzae (strain KACC10331 / KXO85)

Class: Carbohydrate degradation

Sub-pathway: D-ribose 5-phosphate from D-ribulose 5-phosphate (non-oxidative stage)
Step 1 of 1: Ribose-5-phosphate isomerase A, gene rpiA (XOO1127), UniProt Q5H3U0, EC 5.3.1.6
  aldehydo-D-ribose 5-phosphate = D-ribulose 5-phosphate [RHEA:14657]
  Evidence for the pathway: by sequence model

Sub-pathway: D-glyceraldehyde 3-phosphate and beta-D-fructose 6-phosphate from D-ribose 5-phosphate and D-xylulose 5-phosphate (non-oxidative stage)
Step 2 of 3: Transaldolase, gene tal (XOO3649), UniProt Q5GWL8, EC 2.2.1.2
  D-sedoheptulose 7-phosphate + D-glyceraldehyde 3-phosphate = D-erythrose 4-phosphate + beta-D-fructose 6-phosphate [RHEA:17053]
  Location: Cytoplasm
  Function: Transaldolase involved in the non-oxidative phase in the pentose phosphate pathway. Catalyzes the reversible conversion of sedoheptulose-7-phosphate and D-glyceraldehyde 3-phosphate into erythrose-4-phosphate and beta-D-fructose 6-phosphate. Transaldolase is important for the balance of metabolites in the pentose-phosphate pathway.
  Evidence for the pathway: by sequence model
